Pathway figure: Ferroptosis: Cancer Stem Cells Rely on Iron until “to Die for” It
Paper: Ferroptosis: Cancer Stem Cells Rely on Iron until “to Die for” It. Emma Cosialls, et al. Cells. 2021 Nov;10(11):2981. PMC8616391, F1
Possible Homo sapiens genes, matched automatically to the figure's text: HAMP, CD44, NANOG
Possible Mus musculus genes, matched automatically to the figure's text: Hamp, Cd44, Nanog

Caption: Increased iron metabolism drives CSC expansion and maintenance (compared to non-CSC counterparts). Expression of key proteins involved in iron trafficking are differentially expressed between cancer cells and cancer stem cells. Cancer cells or non-CSCs: low levels of TFR expression (regulated by IRP2, which is itself regulated by the iron status of the cells to maintain iron homeostasis) in charge of iron uptake, and high levels of FPN (regulated by hepcidin, iron master regulator) and/or hephaestin (ferroxidase) expression involved in iron export, collectively lead to low level of intracellular iron. CSCs: High level of CD44 (stem cell marker) via its interaction with iron-bound hyaluronates and TFR via Tf/2Fe3+ increase iron uptake, whereas a downregulated FPN level decreases iron efflux. This leads to a higher intracellular iron level, directly supporting the expression of some stem markers (including CD44 or CD133 regulating the endocytosis of TFR/Tf), the Wnt pathway (activator of CD44, SOX2, NANOG, and OCT4 expression), and STAT3-FOXM1 signaling. Thus, this increasing iron metabolism leads to CSC proliferation and supports CSC/stemness behavior. Arrowhead or stop lines indicate promotion/activation or inhibition, respectively.
